Automatic matches of the figure's words to Homo sapiens gene names (unchecked): TH, FOXP3, IL25

Caption: Pathway of murine Th17 differentiation. IL-17 producing CD4+ T helper (Th17) cells originate in response to transforming growth factor (TGF)-β and IL-6 produced by dencritic cells (DCs), whereas TGF-β alone in the absence of IL-6 promotes differentiation of the naïve T helper (Th) cell into a Foxp3+ T regulatory (Treg) cell. IL-23 produced by DCs allows the expansion and/or survival of Th17 cells. Th17 cells themselves produce IL-21, which provides an autocrine amplification loop. IFN-γ, IL-4, IL-25 and IL-27 play an inhibitory role in the development of murine Th17 cells. Double parallel lines across the arrow mean inhibitory effect. ROR, orphan retinoid nuclear receptor.
Paper: Human Th17 cells. Sergio Romagnani. Arthritis Res Ther. 2008;10(2):206-206. PMC2453756, F1
Pathway figure: Pathway of murine Th17 differentiation
